Reaction: 4-carboxy-4-hydroxy-2-oxoadipate hydro-lyase
KEGG reaction R04781

Equation:
4-Carboxy-4-hydroxy-2-oxoadipate <=> 4-Carboxy-2-oxo-3-hexenedioate + H2O

Compounds:
- H2O (C00001, H2O)
- 4-Carboxy-4-hydroxy-2-oxoadipate (C04115, C7H8O8)
- 4-Carboxy-2-oxo-3-hexenedioate (C05364, C7H6O7)

Substrate-product pairs:
- 4-Carboxy-4-hydroxy-2-oxoadipate / 4-Carboxy-2-oxo-3-hexenedioate (RC01213)

Enzymes:
- 2-oxopent-4-enoate hydratase (EC 4.2.1.80)

Orthologs:
- 2-keto-4-pentenoate hydratase (mhpD, K02554): E. coli mhpD
